Environmental Pollutants
Danio rerio, Comparative Toxicogenomics Database, MeSH D004785

Environmental Pollutants results in increased expression of mRNA:
- btg2, cebpb, chac1, crema, ctsk, cyp1a, cyp1c1, dcp1a, dlx3b, dusp1, gstp1.2, il11ra, klf2a, klf2b, pnp5a, nr0b2a, nr1d1, prc1b, prdx1, prss16, ptgs2a, sema3d, socs3a, sp9, tsc22d3 (PMID 25187966)

Environmental Pollutants results in decreased expression of mRNA:
- amy2a, anxa1b, apoda.2, cel.1, cki, cpa4, cpa5, ela2, ela3l, krt15, pdia2, prss1 (PMID 25187966)

Environmental Pollutants affects the expression of mRNA:
- ela2l (PMID 25187966)

Effects on cell and tissue processes:
- Environmental Pollutants results in increased cellular response to toxic substance, in Embryo, Nonmammalian (PMID 25187966)
- Environmental Pollutants results in decreased digestion, in Embryo, Nonmammalian (PMID 25187966)
- Environmental Pollutants results in decreased positive regulation of lipid catabolic process, in Embryo, Nonmammalian (PMID 25187966)
- Environmental Pollutants results in increased response to organic substance, in Embryo, Nonmammalian (PMID 25187966)
- Environmental Pollutants results in increased xenobiotic metabolic process, in Embryo, Nonmammalian (PMID 25187966)
